MNXR203555: reaction in the MetaNetX namespace

Reaction: AH2 + O2 + roxarsone (III) = 4-hydroxy-3-nitrocyclohexa-2,5-dien-1-one + A + arsenite
Not balanced or not checked.
Compounds:
- AH2 (MNXM1105763; chebi:17499), H4*, charge 0, SMILES [H][*]([H])([H])[H]
- O2 (MNXM735438; chebi:15379), O2, charge 0, SMILES O=O
- roxarsone (III) (MNXM819596; chebi:231974), C6H5AsNO5, charge -1, SMILES O=[N+]([O-])C1=CC([As](O)O)=CC=C1[O-]
- 4-hydroxy-3-nitrocyclohexa-2,5-dien-1-one (MNXM1411923; chebi:231975), C6H4NO4, charge -1, SMILES O=C1C=CC([O-])C([N+](=O)[O-])=C1
- A (MNXM35; chebi:13193), H4*, charge 0, SMILES [H][*]([H])([H])[H]
- arsenite (MNXM739272; chebi:29242), H2AsO3, charge -1, SMILES [H]O[As]([O-])O[H]

The same reaction in each source database:
- Rhea 82363: roxarsone (III) + AH2 + O2 = 4-hydroxy-3-nitrocyclohexa-2,5-dien-1-one + arsenite + A + H(+)
